MNXR192992: reaction in the MetaNetX namespace

Reaction: UDP (MNXM1102128) + MMFT-3 (MNXM1132283) + H(+) (MNXM1) = MMFT-2 (MNXM1132281) + UDP-alpha-D-glucose (MNXM1364019)
Mass and charge balanced.
EC numbers: 2.4.1.M64

The same reaction in each source database:
- MetaCyc RXN-21254: UDP-alpha-D-glucose + MMFT-2 => MMFT-3 + UDP + H+
